JMJD1C
Type: protein
Organism: Homo sapiens
Identifier: Q15652
Protein name: Jumonji domain-containing protein 1C

Curated causal relations that act on it:
- USF1 (Upstream stimulatory factor 1) up-regulates the activity of JMJD1C by binding.
  Evidence (PMID 32034158; Homo sapiens, liver): We show that, by direct interaction with USF-1, JMJD1C is recruited to lipogenic promoters. We also show that JMJD1C is phosphorylated at T505 by mammalian target of rapamyci (mTOR) to be recruited to lipogenic genes in response to insulin/feeding.
- mTORC1 (complex: MTOR, RPTOR, DEPTOR, AKT1S1, MLST8) up-regulates the activity of JMJD1C by phosphorylation at Thr505 (KFVSRPPtPKCVIDI).
  Evidence (PMID 32034158; Homo sapiens, HEK-293 cell): We show that, by direct interaction with USF-1, JMJD1C is recruited to lipogenic promoters. We also show that JMJD1C is phosphorylated at T505 by mammalian target of rapamyci (mTOR) to be recruited to lipogenic genes in response to insulin/feeding. we detected phosphorylation of WT JMJD1C but not T505A mutant when we co-transfected JMJD1C constructs along with the mTORC1 in 293FT cells